1-Pentanol
KEGG compound C16834

Properties:
* Formula: C5H12O
* Exact mass: 88.0888
* Mol weight: 88.15

Reactions:
* Capecitabine + H2O <=> 5'-Deoxy-5-fluorocytidine + 1-Pentanol + CO2 (R08220, EC 3.1.1.1)

Classification:
* Lipids > FA  Fatty acyls > FA05 Fatty alcohols

Cross-references:
* PubChem: 96023358
* LIPIDMAPS: LMFA05000112
* KNApSAcK: C00035784
* PDB-CCD: PE9[PDBj]
* NIKKAJI: J1.423K
